# Mitochondrial 2-oxoglutarate dehydrogenase complex
Organism: Homo sapiens
Complex Portal accession: CPX-9061
Assembly: Hetero 58-mer

Catalyzes the oxidative decarboxylation of alpha-ketoglutarate to succinyl-CoA, NADH and CO2 in the tricarboxylic acid (TCA) cycle. 2-oxoglutarate is decarboxylated by the thiamine pyrophosphate (TPP)-containing E1 OGDH and the resulting 2-succinyl intermediate is transferred to the flexible lipoyl domain of E2 DLST. DLST transfers the succinyl functional group from its lipoyl domain onto CoA-SH generating succinyl-CoA. In a final reaction, the lipoyl domain of DLST is re-oxidized by E3 DLD, a FAD-containing subunit that transfers electrons to NAD+ producing NADH Succinyl-CoA is then converted to succinate by succinyl-CoA synthetase. The enzyme complex thus generates metabolites and reduced electron carriers for oxidative phosphorylation.

Properties: 16 ODGH subunits, 12 DLD subunits and 6 subunits of KGD4 are accommodated around the OGDHC octahedral core composed of 24 DLST subunits in an 8 × 3 assembly. KGD4 mediates the interaction between E2o and E3.

Gene Ontology: oxoglutarate dehydrogenase complex (GO:0045252); 2-oxoglutarate metabolic process (GO:0006103); tricarboxylic acid cycle (GO:0006099); mitochondrion (GO:0005739); oxoglutarate dehydrogenase (succinyl-transferring) activity (GO:0004591); dihydrolipoyl dehydrogenase activity (GO:0004148); dihydrolipoyllysine-residue succinyltransferase activity (GO:0004149)

Components:
1. FAD(3-) (CHEBI:57692), 12 copies
2. thiamine(1+) diphosphate(3-) (CHEBI:58937), 16 copies
3. DLD (Dihydrolipoyl dehydrogenase, mitochondrial, UniProt P09622), 12 copies
4. DLST (Dihydrolipoyllysine-residue succinyltransferase component of 2-oxoglutarate dehydrogenase complex, mitochondrial, UniProt P36957), 24 copies
5. KGD4 (Alpha-ketoglutarate dehydrogenase component 4, UniProt P82909), 6 copies
6. OGDH (2-oxoglutarate dehydrogenase complex component E1, UniProt Q02218), 16 copies

Disease: A rare neuroendocrine tumor arising from chromaffin cells of the adrenal medulla (pheochromocytoma) or from sympathetic and parasympathetic ganglia (paraganglioma). These tumors are most often benign and may produce catecholamines in excess causing hypertension and sometimes severe acute cardiovascular complications.
EC: 2.3.1.61, 1.2.4.2, 1.8.1.4
Rhea reactions: RHEA:15213, RHEA:12188, RHEA:15045
Reactome: R-HSA-9854473
Evidence: biological system reconstruction evidence based on inference from background scientific knowledge used in manual assertion (ECO:0005547)
References: PMID 36854377, PMID 25210035